Organism: Escherichia coli K-12 MG1655
Location: Cell inner membrane; Multi-pass membrane protein
General function: Involved in sugar:hydrogen symporter activity
Specific function: The phosphoenolpyruvate-dependent sugar phosphotransferase system (PTS), a major carbohydrate active -transport system, catalyzes the phosphorylation of incoming sugar substrates concomitant with their translocation across the cell membrane

Metabolites:
D-Fructose

Gene Ontology:
Component: cell part; integral to membrane; intrinsic to membrane; membrane part
Function: carbohydrate transmembrane transporter activity; cation transmembrane transporter activity; cation:sugar symporter activity; ion transmembrane transporter activity; protein-N(PI)-phosphohistidine-sugar phosphotransferase activity; solute:cation symporter activity; substrate-specific transmembrane transporter activity; sugar:hydrogen symporter activity; transmembrane transporter activity; transporter activity
Process: carbohydrate transport; establishment of localization; phosphoenolpyruvate-dependent sugar phosphotransferase system; transport

References:
PMID 8265357, PMID 9278503, PMID 15919996, PMID 16738553, PMID 7773398

Protein: Fructose-like permease IIC component 2 (frwC, b3949, UniProt P32672); also called PTS system fructose-like EIIC component 2